Organism: Homo sapiens

Causal relations, from stimulus to outcome:
dexamethasone (chemical) up-regulates the activity of NR3C1 by chemical activation.
  Evidence (PMID 8282004; Chlorocebus aethiops, COS-1 cell): The sex steroid progesterone bound with an affinity (ki < 0.01 nM) even higher than that of aldosterone to the human mineralocorticoid receptor and effectively antagonized the effect of aldosterone via the human mineralocorticoid receptor in functional co-transfection assays. This indicates that progesterone has potent antimineralocorticoid properties, while its antiglucocorticoid effects were less pronounced. The partial agonistic activities of antihormones in this assay suggest a direct interaction of antihormone-receptor complexes with the response elements on the DNA. aldosterone shows a higher functional sensitivity for the human mineralocorticoid receptor than deoxycorticosterone (higher affinity) or cortisol (similar affinity). Moreover, the very high binding affinity of the human mineralocorticoid receptor for progesterone (k i < 0.0l nM) in combination with the very low agonistic activity indicates that progesterone may act as a potent human mineralocorticoid receptor antagonist that is even more effective than spironolactone (k~ = 5.7 nM), which displays no partial agonistic activity (fig. 4).

dexamethasone (chemical) increases the expression of CEBPD (indirect).
  Evidence (PMID 8754811; Homo sapiens): The differentiation of 3t3 preadipocytes into adipocytes is accompanied by a transient induction of c/ebpbeta and c/ebpdelta expression in response to treatment of the cells with methylisobutylxanthine (mix) and dexamethasone (dex), respectively

dexamethasone (chemical) up-regulates NR3C1 by chemical activation.
  Evidence (PMID 27660409; Homo sapiens; diabetic macular edema): They differ according to their glucocorticoid-receptor binding affinities (dexamethasone > triamcinolone > fluocinolone) and their lipophilicity (triamcinolone > fluocinolone > dexamethasone), characteristics that may partially explain their relative potencies
  Evidence (PMID 20956975; Homo sapiens): Glucocorticoids, such as dexamethasone, have been used as in vitro inducers of adipogenesis. However, the roles of the glucocorticoid receptor (gr) in adipogenesis have not been well characterized yet. Here, we show that inhibition of gr activity using the gr antagonist ru486 prevents human mesenchymal stem cell and mouse embryonic fibroblast (mef) differentiation into adipocytes

dexamethasone (chemical) up-regulates PPARG (indirect).
  Evidence (PMID 11279134; Homo sapiens): The differentiation of 3t3-l1 preadipocytes is regulated in part by a cascade of transcriptional events involving activation of the ccaat/enhancer-binding proteins (c/ebps) and peroxisome proliferator-activated receptor gamma (ppargamma) by dexamethasone (dex), 3-isobutyl-1-methylxanthine (mix), and insulin

dexamethasone (chemical) increases the expression of PPARG (indirect).
  Evidence (PMID 11279134; Mus musculus): The differentiation of 3t3-l1 preadipocytes is regulated in part by a cascade of transcriptional events involving activation of the ccaat/enhancer-binding proteins (c/ebps) and peroxisome proliferator-activated receptor gamma (ppargamma) by dexamethasone (dex), 3-isobutyl-1-methylxanthine (mix), and insulin

dexamethasone (chemical) up-regulates CEBPB (indirect).
  Evidence (PMID 11279134; Homo sapiens): The differentiation of 3t3-l1 preadipocytes is regulated in part by a cascade of transcriptional events involving activation of the ccaat/enhancer-binding proteins (c/ebps) and peroxisome proliferator-activated receptor gamma (ppargamma) by dexamethasone (dex), 3-isobutyl-1-methylxanthine (mix), and insulin

AMPK (complex: PRKAB2, PRKAG1, PRKAA2, PRKAA1, PRKAG3, PRKAG2, PRKAB1) up-regulates the activity of AMPK (complex) by phosphorylation.
  Evidence (PMID 17728241; Homo sapiens, HEK-293 cell): Mutation of serine 108 to alanine, an autophosphorylation site within the glycogen binding domain of the beta1 subunit, almost completely abolishes activation of ampk by a-769662 in cells and in vitro, while only partially reducing activation by ampk

AMPK (complex) acts, with unknown effect, on AMPK (complex) by phosphorylation.
  Evidence (PMID 11171104; Homo sapiens, HEK-293 cell): In contrast, the phosphorylation site mutations, ss24, 25aa and s182a, while having no effects on enzyme activity, are associated with nuclear redistribution of the subunit.

AMPK (complex) up-regulates the activity of FOXO3 by phosphorylation at Ser626 (SLECDMEsIIRSELM), Ser588 (QTLSDSLsGSSLYST), Ser399 (DNITLPPsQPSPTGG), Ser413 (GLMQRSSsFPYTTKG), Ser555 (RALSNSVsNMGLSES), Thr179 (SSPDKRLtLSQIYEW).
  Evidence (PMID 17711846; in vitro; done): Here, we find that AMPK directly regulates mammalian FOXO3, a member of the FOXO family of Forkhead transcription factors known to promote resistance to oxidative stress, tumor suppression, and longevity. We show that AMPK phosphorylates human FOXO3 at six previously unidentified regulatory sites.Phosphorylation by AMPK leads to the activation of FOXO3 transcriptional activity without affecting FOXO3 subcellular localization.Taken together, these results indicate that AMPK phosphorylates at least six residues of FOXO3 in vitro (Thr179, Ser399, Ser413, Ser555, Ser588, and Ser626).
  Evidence (PMID 17711846; Homo sapiens): Phosphorylation by AMPK leads to the activtion of FOXO3 transcriptional activity without affecting FOXO3 subcellular localization.
  Evidence (PMID 17900900; Homo sapiens): We have recently found that AMPK phosphorylates human FOXO3 in mammalian cells at novel regulatory sites that are distinct from the AKT sites
  Evidence (PMID 22848740; Mus musculus): When AMPK is stimulated, pre-existing FOXO3 becomes reverted toward an active form.

AMPK (complex) up-regulates FOXO1 by phosphorylation.
  Evidence (PMID 18394876; Homo sapiens): The energy sensor AMP-activated protein kinase (AMPK) has been shown to directly phosphorylate FoxO factors at six regulatory sites that are distinct from the Akt phosphorylation sites, resulting in FoxO activation.

FOXO3 (Forkhead box protein O3) up-regulates the quantity of FOXO3 by transcriptional regulation.
  Evidence (PMID 22848740): We show that FOXO3 binds and activates its own promoter via a positive autoregulatory feedback loop

FOXO3 up-regulates the activity of TSC22D3 by transcriptional regulation.
  Evidence (PMID 15031210; Mus musculus): We then characterized the human gilz promoter and showed that FoxO3 (Forkhead box class O3) binding to the Forkhead responsive elements identified in the promoter is necessary for induction of gilz expression upon IL-2 withdrawal

FOXO3 increases the expression of TSC22D3 by transcriptional regulation.
  Evidence (PMID 15705665; Mus musculus, CTLL-2 cell): We have analyzed the promoter of human gilz (glucocorticoid-induced leucine zipper), a dexamethasone-inducible gene that is involved in regulating apoptosis, and identified six glucocorticoid (GC)-responsive elements and three Forkhead responsive elements (FHREs).

NR3C1 (Glucocorticoid receptor) up-regulates the quantity of FOXO3 by transcriptional regulation.
  Evidence (PMID 22848740; Mus musculus): We show that FOXO3 is an immediate early glucocorticoid receptor (GR) target, whose transcription is even further enhanced by conditions that mimic metabolic stress.

NR3C1 up-regulates the quantity of PPARG by transcriptional regulation (indirect).
  Evidence (PMID 8754811; Mus musculus, 3T3-L1 cell): Induction of peroxisome proliferator-activated receptor gamma during the conversion of 3T3 fibroblasts into adipocytes is mediated by C/EBPbeta, C/EBPdelta, and glucocorticoids. The dose of DEX required to promote maximal expression of PPARg mRNA is approximately 10 nM, which is within the range of the Kd for the association of DEX with the glucocorticoid receptor in 3T3-L1 cells.

NR3C1 up-regulates the activity of CEBPB by binding.
  Evidence (PMID 9428795; Rattus norvegicus): We have shown that one of the functions of the GR to activate transcription of the AGP gene is to recruit C/EBPbeta and to maintain it bound at its target DNA sequences (SRU)
  Evidence (PMID 11279134; Mus musculus, 3T3-L1 cell): The differentiation of 3T3-L1 preadipocytes is regulated in part by a cascade of transcriptional events involving activation of the CCAAT/enhancer-binding proteins (C/EBPs) and peroxisome proliferator-activated receptor gamma (PPARgamma) by dexamethasone (DEX), 3-isobutyl-1-methylxanthine (MIX), and insulin

NR3C1 increases the expression of PPARG by transcriptional regulation (indirect).
  Evidence (PMID 11279134; Mus musculus, 3T3-L1 cell): The differentiation of 3T3-L1 preadipocytes is regulated in part by a cascade of transcriptional events involving activation of the CCAAT/enhancer-binding proteins (C/EBPs) and peroxisome proliferator-activated receptor gamma (PPARgamma) by dexamethasone (DEX), 3-isobutyl-1-methylxanthine (MIX), and insulin
  Evidence (PMID 27777311; Mus musculus, preadipocyte cell line): We observed GR binding on or near Cebpβ, Cebpδ, Klf5, Klf9, Cebpα, and Pparγ gene loci at 4 h but not at 0 h of adipogenesis. Thus, at least one of the mechanisms by which GR promotes adipogenesis in culture is by directly activating the expression of multiple adipogenic TFs.
  Evidence (PMID 10649448; Mus musculus, 3T3-L1 cell): The dose of DEX required to promote maximal expression of PPARg mRNA is approximately 10 nM, which is within the range of the Kd for the association of DEX with the glucocorticoid receptor in 3T3-L1 cells

NR3C1 increases the expression of CEBPB by transcriptional regulation (indirect).
  Evidence (PMID 27777311; Mus musculus, preadipocyte cell line): We show that in addition, DEX-bound GR directly promotes the expression of adipogenic TFs, including C/EBPβ, Klf5, Klf9, and C/EBPα.

NR3C1 up-regulates the quantity of CEBPD by transcriptional regulation.
  Evidence (PMID 1840554; Mus musculus, 3T3-L1 cell): The expression levels of both C/EBPB and C/EBPD are increased dramatically during the time of hormonal stimulation (see Fig. 8). Furthermore, the C/EBPB- and C/EBPD encoding genes are activated directly by adipogenic hormones
  Evidence (PMID 10649448; Mus musculus, 3T3-L1 cell): We conclude that glucocorticoid-induced adipogenesis from bone marrow stromal cells is mediated through a reaction cascade in which dexamethasone transcriptionally activates C/EBPδ; C/EBPδ then binds to PPARγ2 promoter and transactivates PPARγ2 gene expression.

NR3C1 up-regulates the quantity of SGK1 by transcriptional regulation (indirect).
  Evidence (PMID 15793248; Rattus norvegicus): We show here that dexamethasone upregulates transcription and expression of the serum- and glucocorticoid-inducible kinase 1 (SGK1) in insulin-secreting cells, an effect reversed by mifepristone (RU486), an antagonist of the nuclear glucocorticoid receptor.

NR3C1 increases the expression of NFKBIA by transcriptional regulation (indirect).
  Evidence (PMID 7569975; Homo sapiens): Here it is shown that the synthetic glucocorticoid dexamethasone induces the transcription of the IKBc gene, which results in an increased rate of IKBa protein synthesis

NR3C1 increases the expression of TSC22D3 by transcriptional regulation (indirect).
  Evidence (PMID 9430225; Mus musculus, thymocyte): In thymocytes and peripheral T cells, GILZ gene expression is induced by DEX

NR3C1 up-regulates HDAC1 by binding.
  Evidence (PMID 18762022; Rattus norvegicus): The GR directly interferes with Hes1 promoter activity, triggering the recruitment of histone deacetylase (HDAC) activities to the Hes1 gene

CEBPB (CCAAT/enhancer-binding protein beta) up-regulates the quantity of PPARG by transcriptional regulation.
  Evidence (PMID 16431920; Mus musculus): These data suggest that c/CEBP beta activates a single unified pathway of adipogenesis involving its stimulation of PPARgamma expression, which then activates C/EBP alpha expression by dislodging HDAC1 from the promoter for degradation in the proteasome
  Evidence (PMID 7557387; Mus musculus): Induction of C/EBP beta DNA-binding activity in NIH-3T3 beta 2 cells exposed to dexamethasone in the presence of insulin and fetal bovine serum activates the expression of an adipocyte-specific nuclear hormone receptor, PPAR gamma, that stimulates the conversion of these fibroblasts into committed preadipocytes

CEBPB up-regulates Adipogenesis (phenotype) (indirect).
  Evidence (PMID 11884404): Overexpression and ribozyme-mediated targeting of transcriptional coactivators CREB-binding protein and p300 revealed their indispensable roles in adipocyte differentiation through the regulation of peroxisome proliferator-activated receptor gamma.
  Evidence (PMID 25451943; Mus musculus, 3T3-L1 cell): Adipogenesis is controlled by a transcriptional cascade composed of a large number of transcriptional factors, among which CCAAT/enhancer-binding protein (C/EBP) β plays an essential role.

PPARG (Peroxisome proliferator-activated receptor gamma) represses the expression of NfKb-p65/p50 (complex) (indirect).
  Evidence (PMID 17681149; Homo sapiens, macrophage): Transcriptional repression of inflammatory response genes occurs by negative interference of PPARg with the nuclear factor kB (NF-kB), signal transducer and activator of transcription (STAT), and activating protein 1 (AP-1) signaling pathways

PPARG up-regulates Adipogenesis (phenotype) (indirect).
  Evidence (PMID 16150867; Mus musculus): Adipocyte differentiation is regulated largely through the actions of the peroxisome proliferator-activated receptor (PPAR) gamma nuclear receptor

PPARG down-regulates HDAC1 by relocalization.
  Evidence (PMID 16431920; Homo sapiens): These data suggest that c/ebp beta activates a single unified pathway of adipogenesis involving its stimulation of ppargamma expression, which then activates c/ebp alpha expression by dislodging hdac1 from the promoter for degradation in the proteasome

CEBPD (CCAAT/enhancer-binding protein delta) increases the expression of PPARG by transcriptional regulation (indirect).
  Evidence (PMID 10649448; Mus musculus, 3T3-L1 cell): We conclude that glucocorticoid-induced adipogenesis from bone marrow stromal cells is mediated through a reaction cascade in which dexamethasone transcriptionally activates C/EBPdelta; C/EBPdelta then binds to PPARgamma2 promoter and transactivates PPARgamma2 gene expression.

FOXO1 (Forkhead box protein O1) represses the expression of PPARG by transcriptional regulation (indirect).
  Evidence (PMID 16670091; Rattus norvegicus): FOXO1 coexpression dose-dependently repressed transcription from either the PPARgamma 1 or PPARgamma2 promoter reporter by 65%, whereas insulin (100 nm, 20-24 h) either partially or completely reversed this effect.

FOXO1 down-regulates Adipogenesis (phenotype) (indirect).
  Evidence (PMID 12530968; Mus musculus): The present data provide a direct link between insulin signaling through Irs _ PI 3-kinase _ Akt and adipogenesis through Foxo1 phosphorylation. Inhibition of Foxo1 via phosphorylation appears to be required during the clonal expansion phase, and our data show that unrestrained Foxo1 activity prevents terminal differentiation.
  Evidence (PMID 12530968; Mus musculus): Constitutively active Foxo1 prevents the differentiation of preadipocytes, while dominant-negative Foxo1 restores adipocyte differentiation of fibroblasts from insulin receptor-deficient mice.
  Evidence (PMID 18423396; Mus musculus): Akt1/Pkb-alpha was found to be the major regulator of phosphorylation and nuclear export of Foxo1, whose presence in the nucleus strongly attenuates adipocyte differentiation.

SGK1 (Serine/threonine-protein kinase Sgk1) down-regulates the activity of FOXO3 by phosphorylation at Ser315 (DFRSRTNsNASTVSG), Ser253 (APRRRAVsMDNSNKY), Thr32 (QSRPRSCtWPLQRPE).
  Evidence (PMID 11154281; Homo sapiens): We show here that sgk1, like akt, promotes cell survival and that it does so in part by phosphorylating and inactivating fkhrl1. However, sgk and akt display differences with respect to the efficacy with which they phosphorylate the three regulatory sites on fkhrl1. While both kinases can phosphorylate thr-32, sgk displays a marked preference for ser-315 whereas akt favors ser-253.
  Evidence (PMID 11154281; Homo sapiens): Protein kinase SGK mediates survival signals by phosphorylating the forkhead transcription factor FKHRL1 (FOXO3a) However, SGK and Akt display differences with respect to the efficacy with which they phosphorylate the three regulatory sites on FKHRL1. While both kinases can phosphorylate Thr-32, SGK displays a marked preference for Ser-315 whereas Akt favors Ser-253. These findings suggest that SGK and Akt may coordinately regulate the function of FKHRL1 by phosphorylating this transcription factor at distinct sites. The efficient phosphorylation of these three sites on FKHRL1 by SGK and Akt appears to be critical to the ability of growth factors to suppress FKHRL1-dependent transcription, thereby preventing FKHRL1 from inducing cell cycle arrest and apoptosis.

SGK1 down-regulates the activity of FOXO1 by phosphorylation at Thr24 (LPRPRSCtWPLPRPE).
  Evidence (PMID 19965929; Mus musculus): We demonstrate that SGK1 affects differentiation by direct phosphorylation of Foxo1, thereby changing its cellular localization from the nucleus to the cytosol. In addition we show that SGK1-/- cells are unable to relocalize Foxo1 to the cytosol in response to dexamethasone.

SGK1 up-regulates the activity of NR3C1 by phosphorylation at Ser211 (PGKETNEsPWRSDLL), Ser203 (DLEFSSGsPGKETNE).
  Evidence (PMID 23650397; Homo sapiens): SGK1 also potentiated and maintained GR activation in the presence of cortisol, and even after cortisol withdrawal, by increasing GR phosphorylation and GR nuclear translocation Having demonstrated that SGK1 mediates the cortisol-induced increase in GR phosphorylation at the S203 and S211 phospho-sites, which enhance GR nuclear translocation, but not at the S226 site, which inhibits nuclear translocation

NFKBIA (NF-kappa-B inhibitor alpha) down-regulates the activity of NfKb-p65/p50 (complex) by binding.
  Evidence (PMID 9914500; Homo sapiens): In nonstimulated cells, nf-kappab is present in the cytosol where it is complexed to its inhibitor ikappab however, we found that only one of the activities, namely the ikk1/2 complex, exists as a pre-assembled kinase-substrate complex in which the ikks are directly or indirectly associated with several nf-kappab-related and ikappab-related proteins: rela, relb, crel, p100, p105, ikappa balpha, ikappa bbeta and ikappa bepsilon.
  Evidence (PMID 1340770; Homo sapiens): Nf-kappa b is an inducible transcription factor comprised of a 50-kd (p50) and a 65-kd (p65) subunit. Induction of nf-kappa b activity, which is a critical event in many signal transduction pathways, involves release from a cytoplasmic inhibitory protein, i kappa b, followed by translocation of the active transcription factor complex into the nucleus. we demonstrate by in vitro and in vivo methods that the recently cloned i kappa b/mad-3 interacts with both the p50 and p65 subunits of nf-kappa b

HDAC1 (Histone deacetylase 1) up-regulates the activity of FOXO3 by deacetylation.
  Evidence (PMID 24463822; Mus musculus): The ability of HDAC1 to cause muscle atrophy required its deacetylase activity and was linked to the induction of several atrophy genes by HDAC1, including atrogin-1, which required deacetylation of FoxO3a

HDAC1 down-regulates NfKb-p65/p50 (complex) by binding.
  Evidence (PMID 17183360; Homo sapiens): Phosphorylation at thr505 by the chk1 inhibits rela transactivation and results in its increased association with hdac1.

HDAC1 down-regulates the quantity of HES1 by transcriptional regulation (indirect).
  Evidence (PMID 18762022; Mus musculus): These data suggest that the GR recruits cellular HDAC activities to the Hes1 promoter, thereby conferring transcriptional repression in response to GC signaling.

TSC22D3 (TSC22 domain family protein 3) down-regulates the activity of FOXO3 by relocalization.
  Evidence (PMID 20018851; Homo sapiens): GILZ inhibits FOXO1, FOXO3, and FOXO4 transcriptional activities measured with natural or synthetic FOXO-responsive promoters in HL-60 cells.

TSC22D3 down-regulates the activity of FOXO1 by relocalization.
  Evidence (PMID 20018851; Homo sapiens, HL-60 cell): GILZ inhibits FOXO1, FOXO3, and FOXO4 transcriptional activities measured with natural or synthetic FOXO-responsive promoters in HL-60 cells.

TSC22D3 represses the expression of PPARG by transcriptional regulation (indirect).
  Evidence (PMID 12671681; Mus musculus, 3T3-L1 cell): In this study, we showed that GILZ, which is transcriptionally induced by GCs, inhibits the transcription of the PPAR-γ2 gene and blocks adipocyte differentiation

TSC22D3 down-regulates the activity of NfKb-p65/p50 (complex) by binding.
  Evidence (PMID 11468175; Homo sapiens, HEK-293 cell): GILZ inhibits NF-kappaB nuclear translocation and DNA binding due to a direct protein-to-protein interaction of GILZ with the NF-kappaB subunits.

NfKb-p65/p50 (complex: NFKB1, RELA) up-regulates the quantity of HES1 by transcriptional regulation (indirect).
  Evidence (PMID 24300895; Homo sapiens, U2-OS cell): These data indicate that basal NFκB activity at the conserved +26/+34 site of the HES1 gene promotes its expression, and that glucocorticoids can silence HES1 by inhibiting this activity.

NfKb-p65/p50 (complex) increases the expression of TNF by transcriptional regulation (indirect).
  Evidence (PMID 20219869; Homo sapiens, skeletal muscle): Once in the nucleus, NF-kB can induce the transcription of iNOS, TNF-alpha, and IL-1, which may then promote further NF-kB activation, as well as elevate the expression of other inflammatory mediators such as CCL2 and IL-6.

TNF (Tumor necrosis factor) down-regulates Adipogenesis (phenotype) (indirect).
  Evidence (PMID 21514273; Homo sapiens; via a ?-catenin-dependent pathway): Tumor necrosis factor-? (TNF-alpha) Is known to suppress adipocyte differentiation via a Beta-catenin-dependent pathway.

TNF up-regulates the activity of NfKb-p65/p50 (complex) (indirect).
  Evidence (PMID 8530143; Homo sapiens): Data from our laboratory demonstrate that the TNF signal transduction pathway-mediating NF-kappa B activation involves two phospholipases, a phosphatidylcholine-specific phospholipase C (PC-PLC) and an endosomal acidic sphingomyelinase (aSMase). The aSMase activation by TNF is secondary to the generation of 1,2-diacylglycerol (DAG) produced by a TNF-responsive PC-PLC. SMase and its product ceramide induce degradation of the NF-kappa B inhibitor I kappa B as well as NF-kappa B activation.

TNF increases the expression of HES1 by transcriptional regulation (indirect).
  Evidence (PMID 22190977; Homo sapiens, rheumatoid arthritis disease specific synovial fibroblast): Exposure of RA FLSs to TNF-α (10 ng/ml) led to increase of Hes-1, a target gene of Notch signaling, and a marked upregulation of Notch 2, Delta-like 1, and Delta-like 3 mRNA levels.

HES1 (Transcription factor HES-1) represses the expression of NR3C1 by transcriptional regulation.
  Evidence (PMID 19129776; Homo sapiens): HES1 binding to the promoter of the NC3C1 gene inhibits its expression and results in insufficient production of the encoded glucocorticoid receptor- rendering these cells resistant to treatment with dexamethasone

HES1 represses the expression of PPARG by transcriptional regulation.
  Evidence (PMID 14614508; Homo sapiens, liver): CREB inhibits hepatic PPAR-gamma expression in the fasted state by stimulating the expression of the Hairy Enhancer of Split (HES-1) gene, a transcriptional repressor that is shown here to be a mediator of fasting lipid metabolism in vivo
  Evidence (PMID 14614508; Homo sapiens, Hep-G2 cell): Overexpression of HES-1 fully repressed PPAR-g even in the presence of the ACREB inhibitor, showing that HES-1 acts downstream of CREB

HES1 down-regulates the activity of NR3C1.
  Evidence (PMID 24300895; Homo sapiens, U2-OS cell): Altering the expression of HES1 did not obviously affect GR abundance (Figure 3A). However, genome-wide microarrays revealed that overexpression of HES1 resulted in inhibition of GR-mediated changes in the glucocorticoid regulated transcriptome, as compared to non-overexpressing controls

HES1 down-regulates Adipogenesis (phenotype) (indirect).
  Evidence (PMID 16282371; Mus musculus, 3T3-L1 cell): Notch signaling blocks differentiation of 3T3-L1 preadipocytes, and this can be mimicked by constitutive expression of the Notch target gene Hes-1

Genes: CEBPB, CEBPD, FOXO1, FOXO3, HDAC1, HES1, NFKB1, NFKBIA, NR3C1, PPARG, PRKAA1, PRKAA2, PRKAB1, PRKAB2, PRKAG1, PRKAG2, PRKAG3, RELA, SGK1, TNF, TSC22D3

Pathway: FAP: Glucocorticoids
SIGNOR pathway: SIGNOR-FapGCC

In cell culture glucocorticoids drive preadipocytes to a novel intermediate cellular state, the dexametasone-primed preadipocyte.